fMet-Ile-Val-Thr-Leu-Phe
Type: peptide

Targets:
- FPR1 [FPR1] (agonist, full agonist; pEC50 8.6; human; PMID 16025565)
- FPR1 [Fpr1] (agonist, full agonist; pEC50 10.7; mouse; PMID 23160941)
- FPR2 [FPR2] (agonist, full agonist; pEC50 6.7; human; PMID 16025565)
- FPR2 [Fpr2] (agonist, full agonist; pEC50 5.5; mouse; PMID 23160941, 18606697)